rRNA modification in the nucleus and cytosol

Organism: Homo sapiens
Source: Reactome R-HSA-6790901; GO: rRNA modification (GO:0000154)

Part of: rRNA processing in the nucleus and cytosol

Human ribosomal RNAs (rRNAs) contain about 200 residues that are enzymatically modified after transcription in the nucleolus (Maden and Khan 1977, Maden 1988, Maden and Hughes 1997, reviewed in Hernandez-Verdun et al. 2010, Boschi-Muller and Motorin 2013). The modified residues occur in regions of the rRNAs that are located in functionally important parts of the ribosome, notably in the A and P peptidyl transfer sites, the polypeptide exit tunnel, and intersubunit contacts (Polikanov et al. 2015, reviewed in Decatur and Fournier 2002, Chow et al. 2007, Sharma and Lafontaine 2015). The two most common modifications are pseudouridines and 2'-O-methylribonucleotides. Formation of pseudouridine from encoded uridine is catalyzed by box H/ACA small nucleolar ribonucleoprotein (snoRNP) complexes (reviewed in Hamma and Ferre-D'Amare 2010, Watkins and Bohnsack 2011, Ge and Yu 2013, Kierzek et al. 2014, Yu and Meier 2014) and methylation of the hydroxyl group of the 2' carbon is catalyzed by box C/D snoRNPs (Kiss-Laszlo et al. 1996, Lapinaite et al. 2013, reviewed in Watkins and Bohnsack 2011). The snoRNP complexes contain common sets of protein subunits and unique snoRNAs that guide each complex to its target nucleotide of the rRNA by base-pairing between the snoRNA and the rRNA (reviewed in Henras et al. 2004, Watkins and Bohnsack 2011). Other modifications of rRNA include 5-methylcytidine (reviewed in Squires and Preiss 2010), 1-methylpseudouridine, 7-methylguanosine, 6-dimethyladenosine, and 4-acetylcytidine (reviewed in Sharma and Lafontaine 2015). In yeast most modifications are introduced co-transcriptionally (Kos and Tollervey 2010, reviewed in Turowski and Tollervey 2015), however the order of modification events and pre-rRNA cleavage events is not well characterized.
Evidence (PubMed): 412496, 8674114, 23391857, 15193314, 21956940, 24121435, 17894445, 25590339, 25176256, 22065625, 24490730, 3418702, 19917616, 26410597, 20347423, 25775268, 9211966, 22122054, 24369424, 12114023

Steps, following the curated links (steps without a link are placed after those that make their inputs):

Step 1: Box H/ACA snoRNP transforms uridine to pseudouridine in pre-rRNA
Box H/ACA snoRNP complexes convert uridine to pseudouridine at 97 sites in human 28S, 18S, and 5.8S rRNAs (Kiss et al. 2004, reviewed in Ge and Yu 2013). The box H/ACA snoRNA component guides the complex to specific residues of the rRNAs by base pairing between the regions of the snoRNA and the rRNA (Kiss et al. 2004, Xiao et al. 2009). The human genome encodes more than 80 box H/ACA snoRNAs (Lestrade and Weber 2006).
Equation: nascent pre-rRNA transcript (RNA45S5) → pre-rRNA containing pseudouridine (RNA45S5)
Compartment: nucleoplasm
Catalyst: Box H/ACA snoRNP, pseudouridine synthase activity (EC 5.4.99.12)
Where:
  Box H/ACA snoRNP = complex of DKC1, Box H/ACA snoRNA, GAR1, NHP2, NOP10
Evidence (PubMed): 23391857, 16381836, 15199136, 19033376
Follows, from another pathway: Dissociation of PTRF:Polymerase I/Nascent Pre rRNA Complex:TTF-I:Sal Box (in RNA Polymerase I Transcription Termination)
Next: step 2

Step 2: EMG1 of the SSU processome methylates pseudouridine-1248 of 18S rRNA yielding N(1)-methylpseudouridine-1248
EMG1 (NEP1) methylates a pseudouridine residue in precursor rRNA (pre-rRNA) to yield N(1)-methylpseudouridine (Wurm et al. 2010 and inferred from the yeast homolog) in the nucleolus (Eschrich et al. 2002). Following further modification and nucleolytic processing, the N(1)-methylpseduouridine residue will become N1-methyl-N3-(3-amino-3-carboxypropyl) pseudouridine-1248 of the 18S rRNA. A mutation in EMG1 causes Bowen-Conradi Syndrome, which is characterized by growth retardation, microcephaly, severe psychomotor delay, and minor external abnormalities (Armistead et al. 2009). As inferred from the yeast homolog, EMG1 is a component of the small subunit processome (SSU processome) a large complex of proteins that binds the 5' region of pre-rRNA, processes and modifies the 18S rRNA, and assists the assembly of the small ribosomal subunit.
Equation: pre-rRNA containing pseudouridine (RNA45S5) + SAM → SAH + 18SE pre-rRNA containing 1-methylpseudoU-1248
Compartment: nucleoplasm
Catalyst: SSU Processome, rRNA (pseudouridine) methyltransferase activity (active unit: EMG1)
Where:
  SAM = S-adenosyl-L-methionine zwitterion
  SAH = S-adenosyl-L-homocysteine zwitterion
  SSU Processome = complex of UTP20, WDR46, UTP11L, U3 snoRNP, DDX49, PDCD11, UTPC complex, RPS9, KRR1, NOC4L, UTPB complex, DDX52, BMS1:RCL1, RPS2(2-293), DDX47, DIEXF (UTP25), UTP14A,C, NOL11, DHX37, DCAF13, UTP3, FCF1, RPS6, RPS14, EMG1, RPS7, MPP10 complex, NOP14, UTPA complex
  U3 snoRNP = complex of NOP58, SNU13, FBL, NOP56, SNORD3A (RNA), RRP9
  UTPC complex = complex of NOL6, RRP36, RRP7A
  UTPB complex = complex of WDR3, PWP2, UTP18, TBL3, UTP6, WDR36
  BMS1:RCL1 = complex of RCL1, BMS1
  UTP14A,C = any of UTP14A, UTP14C
  MPP10 complex = complex of IMP3, MPHOSPH10, IMP4
  UTPA complex = complex of UTP15, WDR43, CIRH1A (UTP4), WDR75, HEATR1
Evidence (PubMed): 19463982, 20047967, 11935223
Next: step 3

Step 3: TSR3 transfers aminocarboxypropyl group from S-adenosylmethionine to N(1)-methylpseudouridine-1248 of 18SE rRNA yielding N(1)-methyl-N(3)-aminocarboxypropylpseudouridine-1248
In the cytoplasm TSR3 transfers an aminocarboxypropyl group from S-adenosylmethionine (AdoMet) to the N(3) position of N(1)-methylpseudouridine at nucleotide 1248 of 18S rRNA yielding N(1)-methyl-N(3)-aminocarboxylpropylpseudouridine-1248 (Meyer et al. 2016). Prior to this reaction, the SNORA13 or ACA13 H/ACA snoRNP (homologue of the snR35 snoRNP in yeast) in the nucleus converts uridine-1248 to pseudouridine-1248 and the EMG1 component of the small subunit processome in the nucleus methylates the N(1) position of pseudouridine-1248. The 18SE precursor of 18S rRNA containing N(1)-methylpseudouridine is then exported to the cytosol as part of the 40S pre-ribosomal subunit. TSR3 is believed to act on the 18SE precursor rather than the mature 18S rRNA because interference with the activity of TSR3 results in an accumulation of 18SE precursor (Meyer et al. 2016).
Equation: 18SE pre-rRNA containing 1-methylpseudoU-1248 + SAM → MTAD + 18SE pre-rRNA containing 1-methyl-3-aminocarboxypropylpseudoU-1248
Compartment: cytosol
Catalyst: TSR3, transferase activity (EC 2)
Where:
  MTAD = 5'-S-methyl-5'-thioadenosine
Evidence (PubMed): 27084949

Step 4: WBSCR22:TRMT112 methylates guanosine-1639 of 18S rRNA yielding 7-methylguanosine-1639
The WBSCR22:TRMT112 complex, homolog of the Bud23:Trm112 complex in yeast (Ounap et al. 2013), methylates guanosine-1639 of 18S rRNA at the N(7) position of the guanine base (Haag et al. 2015, Zorbas et al. 2015). The WBSCR22:TRMT112 complex but not its methylase activity is required for efficient processing of precursor rRNA at site 2 and site 3 (Haag et al. 2015, Zorbas et al. 2015). Hemizygosity at the region containing WBSCR22 causes Williams-Beuren syndrome (Doll and Grzeschik 2001).
Equation: SAM + pre-rRNA → pre-rRNA containing 7-methylG-1639 + SAH
Compartment: nucleoplasm
Catalyst: WBSCR22:TRIMT112, rRNA (guanine-N7-)-methyltransferase activity
Where:
  WBSCR22:TRIMT112 = complex of TRMT112, WBSCR22 (BUD23)
Evidence (PubMed): 25525153, 11978965, 25851604, 24086612
Next: step 5

Step 5: DIMT1 dimethylates adenosine-1850,1851 of 18S rRNA yielding 6-dimethyladenosine-1850,1851
DIMT1 (DIMT1L) dimethylates the N(6) position of adenosine-1850 and adenosine-1851 of a precursor to 18S rRNA in the nucleolus (Zorbas et al. 2015). Dimethylation is observed on the 21S precursor and therefore occurs at this stage of rRNA processing or prior. Dimethylation of adenosine residues appears to occur after N(7)-methylation of guanosine-1639 by WBSCR22:TRMT112 (Zorbas et al. 2015). PNO1 is required for the methylation activity of DIMT1 (Zorbas et al. 2015). DIMT1 protein but not DIMT1 methylase activity is also required for efficient concomitant cleavage of 47S precursor rRNA at site A0 and site 1 (Zorbas et al. 2015).
Equation: pre-rRNA containing 7-methylG-1639 + 4 SAM → 4 SAH + 21S pre-rRNA containing 7-methylG-1639, 6-dimethylA-1850,1851
Compartment: nucleoplasm
Catalyst: DIMT1, rRNA (adenine-N6,N6-)-dimethyltransferase activity (EC 2.1.1)
Positive regulators: PNO1
Evidence (PubMed): 25851604

Step 6: NOP2 (NSUN1) methylates cytidine-4447 of 28S rRNA yielding 5-methylcytidine-4447
NOP2 methylates the carbon at the 5th position of the cytosine ring at cytidine-4447 in 28S rRNA (Bourgeois et al. 2015). NOP2 also has a role in rRNA processing that is independent of its methylase activity.
Equation: SAM + nascent pre-rRNA transcript (RNA45S5) → SAH + 28S rRNA containing 5-methylC-4447 (M11167)
Compartment: nucleoplasm
Catalyst: NOP2, rRNA (cytosine-C5-)-methyltransferase activity (EC 2.1.1)
Evidence (PubMed): 26196125

Step 7: NAT10 acetylates cytidine-1337 and cytidine-1842 of 18S rRNA yielding 4-acetylcytidine-1377 and 4-acetylcytidine-1842
NAT10 transfers an acetyl group from acetyl coenzyme A to the N4 positions of the residues that will become cytidine 1337 and cytidine-1842 in 18S rRNA (Ito et al. 2014, Sharma et al. 2015). (The point at which NAT10 acts during rRNA nucleolytic processing is unknown.) NAT10 also hydrolyzes ATP, presumably to provide helicase activity for the reaction (Ito et al. 2014, Sharma et al. 2015). NAT10 in a complex with THUMPD1 also acetylates tRNAs, however THUMPD1 is not required for acetylation of rRNA (Sharma et al. 2015).
Equation: 2 Ac-CoA + ATP + nascent pre-rRNA transcript (RNA45S5) → ADP + 18SE pre-rRNA containing 4-acetylcytidine-1377,1842 + 2 CoA + Pi
Compartment: nucleoplasm
Catalyst: NAT10:THUMPD1, N-acetyltransferase activity (active unit: NAT10) (EC 2.3.1.5)
Where:
  Ac-CoA = acetyl-CoA(4-)
  CoA = coenzyme A(4-)
  NAT10:THUMPD1 = complex of THUMPD1, NAT10
Evidence (PubMed): 25411247, 25653167

Step 8: Box C/D snoRNP methylates ribonucleotides in pre-rRNA yielding 2'-O-methylribonucleotides
The Fibrillarin (FBL) component of Box C/D small nucleolar ribonucleoprotein complexes (snoRNPs) transfers a methyl group from s-adenosylmethionine to the 2' hydroxyl group of ribonucleotides in precursor rRNAs (pre-rRNAs) in the nucleolus (Maden and Hughes 1997, inferred from mouse homologs in Cavaille and Bachellerie 1998, and inferred from homologues in Saccharomyces cerevisiae). The box C/D snoRNA component of the complex guides the methylation by base pairing with 10-21 nucleotide regions of the pre-rRNA (Filippova et al. 2015, inferred from mouse homologs in Cavaille and Bachellerie 1998). The protein components of the core box C/D snoRNP are FBL (homologous to NOP1 in yeast), NOP56, NOP58, and NHP2L1 (15.5K, homologous to SNU13 of yeast) (Lyman et al. 1999, Watkins et al. 2000, Watkins et al. 2002, Schultz et al. 2006, McKeegan et al. 2007). More than 100 nucleotide positions in human rRNAs are 2'-O-methylated and the human genome encodes more than 250 box C/D snoRNAs (Lestrade and Weber 2006), which are 50-300 nucleotides in length and contain box C (RUGAGA) and box D (CUGA) elements.
Equation: SAM + nascent pre-rRNA transcript (RNA45S5) → SAH + pre-rRNA containing 2'-O-methylribonucleotides (RNA45S5)
Compartment: nucleoplasm
Catalyst: Box C/D snoRNP, O-methyltransferase activity (active unit: FBL) (EC 2.1.1)
Where:
  Box C/D snoRNP = complex of NOP58, SNU13, FBL, NOP56, Box C/D snoRNA
Evidence (PubMed): 12417735, 16381836, 10606270, 11081632, 16782898, 17636026, 9512526, 9211966, 26085946
Follows, from another pathway: Dissociation of PTRF:Polymerase I/Nascent Pre rRNA Complex:TTF-I:Sal Box (in RNA Polymerase I Transcription Termination)

Genes (63): BMS1, BUD23, DCAF13, DDX47, DDX49, DDX52, DHX37, DIMT1, DKC1, EMG1, FBL, FCF1, GAR1, HEATR1, IMP3, IMP4, KRR1, M11167, MPHOSPH10, NAT10, NHP2, NOC4L, NOL11, NOL6, NOP10, NOP14, NOP2, NOP56, NOP58, PDCD11, PNO1, PWP2, RCL1, RNA45S5, RPS14, RPS2, RPS6, RPS7, RPS9, RRP36, RRP7A, RRP9, SNORD3A, SNU13, TBL3, THUMPD1, TRMT112, TSR3, UTP11, UTP14A, UTP14C, UTP15, UTP18, UTP20, UTP25, UTP3, UTP4, UTP6, WDR3, WDR36, WDR43, WDR46, WDR75